Pathway figure: DNA Damage Response (DDR) pathway in cancer cells
Paper: Targeting DNA Repair Pathways in Hematological Malignancies. Jehad F. Alhmoud, et al. Int J Mol Sci. 2020 Oct;21(19):7365. PMC7582413, F1

Caption: The DNA Damage Response (DDR) pathway in cancer cells. Several oncogenes are responsible for controlling cell division rate under cellular stress in leukemic cells.
